PSMC5: innate immunity interactions
Curated in InnateDB. Organism: Homo sapiens.

NFKBIA physically interacts with PSMC5 (physical interaction). chromatin immunoprecipitation assays, kidney cell line, PMID 15226358
PSMC5 interacts with IKBKAP (physical association). anti tag coimmunoprecipitation, embryonic kidney cell line, PMID 18303054; affinity chromatography technology, PMID 18303054
RORA interacts with PSMC5 (physical association). two hybrid, PMID 15604093
ZFAND2B interacts with PSMC5 (physical association). anti tag coimmunoprecipitation, epithelial cell, embryonic kidney cell line, PMID 26186194